Organism: Dinoroseobacter shibae (strain DSM 16493 / NCIMB 14021 / DFL 12)

Sub-pathway: AMP from adenine
Step 1 of 1: Adenine phosphoribosyltransferase, gene apt (Dshi_2074), UniProt A8LPV7, EC 2.4.2.7
  AMP + diphosphate = 5-phospho-alpha-D-ribose 1-diphosphate + adenine [RHEA:16609]
  Location: Cytoplasm
  Evidence for the pathway: by sequence model

Pathway: AMP biosynthesis via salvage pathway (purine metabolism) in Dinoroseobacter shibae (strain DSM 16493 / NCIMB 14021 / DFL 12).
